A compound

## Properties
  Formula: C20H24MoN10O15P2S2
  Exact mass: 867.9393
  Mol weight: 866.50

## Reactions
  Molybdoenzyme molybdenum cofactor + GTP <=> this compound + Diphosphate (R11581, EC 2.7.7.77)

## Pathways
  Folate biosynthesis (map00790)
  Metabolic pathways (map01100)

Name of this compound: Guanylyl molybdenum cofactor
KEGG compound C19871
Also called: Molybdopterin guanine dinucleotide cofactor

## Cross-references
  PubChem: 333497467
